Equation: 3-hydroxypropanoate + NADP(+) = 3-oxopropanoate + NADPH + H(+)
Left side:
- 3-hydroxypropanoate [3-hydroxypropionate]: CHEBI:16510; formula C3H5O3, charge -1; SMILES O=C([O-])CCO
- NADP(+) [NADP(3−)]: CHEBI:58349; formula C21H25N7O17P3, charge -3; SMILES NC(=O)c1ccc[n+]([C@@H]2O[C@H](COP(=O)([O-])OP(=O)([O-])OC[C@H]3O[C@@H](n4cnc5c(N)ncnc54)[C@H](OP(=O)([O-])[O-])[C@@H]3O)[C@@H](O)[C@H]2O)c1
Right side:
- 3-oxopropanoate: CHEBI:33190; formula C3H3O3, charge -1; SMILES O=CCC(=O)[O-]
- NADPH [NADPH(4−)]: CHEBI:57783; formula C21H26N7O17P3, charge -4; SMILES NC(=O)C1=CN([C@@H]2O[C@H](COP(=O)([O-])OP(=O)([O-])OC[C@H]3O[C@@H](n4cnc5c(N)ncnc54)[C@H](OP(=O)([O-])[O-])[C@@H]3O)[C@@H](O)[C@H]2O)C=CC1
- H(+) [hydron]: CHEBI:15378; formula H, charge 1; SMILES [H+]
Reaction SMILES (left to right): O=C([O-])CCO.NC(=O)C1=CC=C[N+]([C@@H]2O[C@H](COP(=O)([O-])OP(=O)([O-])OC[C@H]3O[C@@H](N4C=NC5=C4N=CN=C5N)[C@H](OP(=O)([O-])[O-])[C@@H]3O)[C@@H](O)[C@H]2O)=C1>>[H]C(=O)CC(=O)[O-].NC(=O)C1=CN([C@@H]2O[C@H](COP(=O)([O-])OP(=O)([O-])OC[C@H]3O[C@@H](N4C=NC5=C4N=CN=C5N)[C@H](OP(=O)([O-])[O-])[C@@H]3O)[C@@H](O)[C@H]2O)C=CC1.[H+]
Status: approved, chemically balanced.

Enzymes curated in Swiss-Prot (31 proteins, 30 organisms):
- Escherichia coli (strain K12): ydfG (P39831; physiological direction right-to-left; experimental; PMID:20400551); rutE (P75894)
- Cronobacter sakazakii (strain ATCC BAA-894) (Enterobacter sakazakii): rutE (A7MFX7; by sequence model)
- Enterobacter sp. (strain 638): rutE (A4W921; by sequence model)
- Escherichia coli (strain 55989 / EAEC): rutE (B7LFB8; by sequence model)
- Escherichia coli (strain ATCC 8739 / DSM 1576 / NBRC 3972 / NCIMB 8545 / WDCM 00012 / Crooks): rutE (B1IV89; by sequence model)
- Escherichia coli (strain K12 / DH10B): rutE (B1X9C9; by sequence model)
- Escherichia coli (strain K12 / MC4100 / BW2952): rutE (C4ZQD6; by sequence model)
- Escherichia coli (strain SE11): rutE (B6I984; by sequence model)
- Escherichia coli (strain SMS-3-5 / SECEC): rutE (B1LIZ7; by sequence model)
- Escherichia coli (strain UTI89 / UPEC): rutE (Q1RDK9; by sequence model)
- Escherichia coli O127:H6 (strain E2348/69 / EPEC): rutE (B7UNZ1; by sequence model)
- Escherichia coli O139:H28 (strain E24377A / ETEC): rutE (A7ZKB3; by sequence model)
- Escherichia coli O157:H7: rutE (Q8XAU9; by sequence model)
- Escherichia coli O157:H7 (strain EC4115 / EHEC): rutE (B5YU50; by sequence model)
- Escherichia coli O17:K52:H18 (strain UMN026 / ExPEC): rutE (B7N3G4; by sequence model)
- Escherichia coli O1:K1 / APEC: rutE (A1A9R3; by sequence model)
- Escherichia coli O45:K1 (strain S88 / ExPEC): rutE (B7MIF5; by sequence model)
- Escherichia coli O6:H1 (strain CFT073 / ATCC 700928 / UPEC): rutE (Q8FJ44; by sequence model)
- Escherichia coli O6:K15:H31 (strain 536 / UPEC): rutE (Q0TJ59; by sequence model)
- Escherichia coli O7:K1 (strain IAI39 / ExPEC): rutE (B7NLB8; by sequence model)
- Escherichia coli O8 (strain IAI1): rutE (B7M8Z3; by sequence model)
- Escherichia coli O81 (strain ED1a): rutE (B7MTF1; by sequence model)
- Escherichia coli O9:H4 (strain HS): rutE (A7ZYW3; by sequence model)
- Klebsiella pneumoniae subsp. pneumoniae (strain ATCC 700721 / MGH 78578): rutE (A6T798; by sequence model)
- Klebsiella variicola (strain 342) (Klebsiella pneumoniae): rutE (B5XXN4; by sequence model)
- Shigella dysenteriae serotype 1 (strain Sd197): rutE (Q32HQ3; by sequence model)
- Shigella flexneri: rutE (Q83RV4; by sequence model)
- Shigella flexneri serotype 5b (strain 8401): rutE (Q0T626; by sequence model)
- Shigella sonnei (strain Ss046): rutE (Q3Z3A5; by sequence model)
- Yersinia enterocolitica serotype O:8 / biotype 1B (strain NCTC 13174 / 8081): rutE (A1JMW8; by sequence model)

Literature: PMID:38122963, PMID:19517068, PMID:8354269, PMID:18079405

Enzyme classification: EC 1.1.1.298, 3-hydroxypropionate dehydrogenase (NADP(+))
Gene Ontology function: GO:0035527 3-hydroxypropionate dehydrogenase (NADP+) activity
Cross-references: EcoCyc RXN-8974; MetaCyc RXN-8974; KEGG R09289
Rhea entry RHEA:26438.
